Copper
Chironomus tepperi, Comparative Toxicogenomics Database, MeSH D003300

Copper results in increased expression of mRNA:
- CTH, GSS, GSTD1 (PMID 24603357)

Copper results in decreased expression of mRNA:
- AHCY, CBS (PMID 24603357)
